2alpha,7beta-dihydroxylation of taxusin (MetaCyc pathway; reactions matched in BKMS-react)

- taxoid 7beta-hydroxylase (EC 1.14.14.182): taxusin + dioxygen + reduced [NADPH-hemoprotein reductase] = 7beta-hydroxytaxusin + oxidized [NADPH-hemoprotein reductase] + H2O
   note: natural substrates, generic, protein
   ids: MetaCyc RXN-12885
- taxoid 2alpha-hydroxylase (EC 1.14.14.183): taxusin + reduced [NADPH-hemoprotein reductase] + dioxygen = 2alpha-hydroxytaxusin + oxidized [NADPH-hemoprotein reductase] + H2O
   note: natural substrates, generic, protein
   ids: MetaCyc RXN-13486
- taxoid 2alpha-hydroxylase (EC 1.14.14.183): 7beta-hydroxytaxusin + reduced [NADPH-hemoprotein reductase] + dioxygen = 2alpha, 7beta-dihydroxytaxusin + oxidized [NADPH-hemoprotein reductase] + H2O
   note: natural substrates, generic, protein
   ids: MetaCyc RXN-13487
- taxoid 7beta-hydroxylase (EC 1.14.14.182): 2alpha-hydroxytaxusin + reduced [NADPH-hemoprotein reductase] + dioxygen = 2alpha, 7beta-dihydroxytaxusin + oxidized [NADPH-hemoprotein reductase] + H2O
   note: natural substrates, generic, protein
   ids: MetaCyc RXN-13488
Gene names in square brackets are Swiss-Prot proteins with that EC number.